Lamp2 (MGI:MGI:96748)
Organism: Mus musculus
Type: Gene Ontology causal activity model

Annotated activities:
- Lamp2 acts causally upstream of or within muscle cell cellular homeostasis (occurs in soleus) [mutant phenotype: PMID 20060297]
- Lamp2 acts causally upstream of or within protein targeting to lysosome involved in chaperone-mediated autophagy [sequence orthology: GO_REF:0000008]
- Lamp2 acts causally upstream of or within chaperone-mediated autophagy [mutant phenotype: PMID 18579532]
Other statements:
- Lamp2 (located in autolysosome) [sequence orthology: PMID 25327288]
- Lamp2 (located in late endosome membrane (part of fibroblast)) [direct assay: PMID 21896273]
- Lamp2 (located in late endosome membrane) [sequence orthology: GO_REF:0000008]
- Lamp2 (located in late endosome) [sequence orthology: PMID 15229288]
- Lamp2 (located in lysosomal matrix) [sequence orthology: GO_REF:0000008]
- Lamp2 (located in lysosomal membrane (part of fibroblast)) [direct assay: PMID 21896273]
- Lamp2 (located in lysosomal membrane) [sequence orthology: GO_REF:0000008]
- Lamp2 (located in lysosome (part of B cell)) [direct assay: PMID 14557411]
- Lamp2 (located in lysosome (part of columnar/cuboidal epithelial cell; part of collecting duct)) [direct assay: PMID 12775715]
- Lamp2 (located in lysosome) [direct assay: PMID 16399794]
- Lamp2 (located in lysosome) [direct assay: PMID 28504966]
- Lamp2 (located in membrane) [sequence orthology: GO_REF:0000008]
- Lamp2 (located in phagocytic vesicle membrane (part of macrophage)) [mutant phenotype: PMID 9670047]
- Lamp2 (located in platelet dense granule membrane) [sequence orthology: GO_REF:0000008]